TRIB1: pathway-derived functional interactions
Reactome functional interaction network. Organism: Homo sapiens.

TRIB1 is acted on by [expression control] CEBPB, CTCF, FOS, FOSL2, FOXA1, FOXA2, JUN, JUND, NR3C1, STAT3, TAF1, TFAP2A, TFAP2C.